MNXR195070: pyruvate dehydrogenase (acetyl-transferring)

Reaction: PDHc E1 + thiamine diphosphate = Enzyme-ligand complex
Not balanced or not checked.
EC numbers: 1.2.4.1 (pyruvate dehydrogenase (acetyl-transferring))

The same reaction in each source database:
- SABIO-RK 15672: Thiamine diphosphate + PDHc E1 = Enzyme-ligand complex
